Automatic matches of the figure's words to Homo sapiens gene names (unchecked): SMO, SOD1, CAT, SOD2

Caption: On the one hand, HIV-1 Tat induces neuronal cell death through the production of H2O2 and 3-AP by a mechanism involving NMDAR-induced SMO activation. On the other hand, the same pathways are able to trigger an antioxidant response through the transcriptional induction of Nrf2-dependent ARE genes. For more details see text. Abbreviations: 3-AP, aldehyde 3-aminopropanal; ARE, antioxidant-response element; CAT, catalase; CHL, Chlorhexidine digluconate; DMF, dimethyl fumarate; H2O2, hydrogen peroxide; HIV, human immunodeficiency virus; NQO1, NAD(P)H:quinone oxidoreductase type 1; HO, heme-oxygenase; NAC, N-acetylcysteine; NMDA, N-methyl-D-aspartate; Nrf2, nuclear factor erythroid 2-related factor 2; SMO, spermine oxidase; SOD, superoxide dismutase.
Paper: HIV-Tat Induces the Nrf2/ARE Pathway through NMDA Receptor-Elicited Spermine Oxidase Activation in Human Neuroblastoma Cells. Roberta Mastrantonio, et al. PLoS One. 2016;11(2):e0149802. PMC4760771, F7
Pathway figure: HIV-Tat Induces the Nrf2/ARE Pathway through NMDA Receptor-Elicited Spermine Oxidase Activation in Human Neuroblastoma Cells
